Kinetic measurements of one enzymatic reaction
Cavia porcellus: morphine 6-dehydrogenase (EC 1.1.1.218). Source: Purification and characterization of guinea pig liver morphine 6-dehydrogenase (PMID 2580834).
  forward direction; tissue liver; rate law Michaelis-Menten; pH 9.1, 25 °C; Vmax/Km(Ethylmorphine) 0.005333 katal M^-1 g^-1, Km(Ethylmorphine) 0.00154 M, Vmax 8.334e-06 katal g^-1, concentration(NADP+) 0.001 M

Reaction: NADP+ + Ethylmorphine <-> H+ + NADPH + Ethylmorphinone (SABIO-RK)